Reaction: Ca(2+) [side 1] + 3 Na(+) [side 2] = Ca(2+) [side 2] + 3 Na(+) [side 1]
Mass and charge balanced. Transport between compartments.
Compounds:
- Ca(2+) (MNXM128; chebi:29108), Ca, charge 2, SMILES [Ca+2]
- Na(+) (MNXM27; chebi:29101), Na, charge 1, SMILES [Na+]

The same reaction in each source database:
- BiGG: 3 Sodium [cytosol] + Calcium [extracellular] = Calcium [cytosol] + 3 Sodium [extracellular]
- Rhea: Ca(2+)(in) + 3 Na(+)(out) = Ca(2+)(out) + 3 Na(+)(in)
- VMH: 3 Sodium [extracellular] + calcium(2+) [cytosol] => 3 Sodium [cytosol] + calcium(2+) [extracellular]

Names: Calcium / sodium antiporter (1:3), reversible

Source identifiers: BiGG CAt7r, Rhea 69955, VMH CAt7r
MetaNetX MNXR96461
